Organism: Shewanellaceae
Source: RegPrecise 3
Regulator type: Transcription factor
Regulation mode: repressor
Genomes: Shewanella sp MR-4 (12 genes); Shewanella sp MR-7 (12 genes); Shewanella sp ANA-3 (12 genes); Shewanella oneidensis MR-1 (12 genes); Shewanella putrefaciens CN-32 (12 genes); Shewanella baltica OS155 (12 genes); Shewanella sp W3-18-1 (12 genes)
Most common sites: TGTACAAAAACTTGATCCTTGTACA, AGTACATTGAGTTAATTTGTGTACA, GATACAAGGAATAGCATTATGTACA, AGTACATCAAGTTAATTTGTGTACA, TGTACAAAAACTTGATCTTTGTACA, TATACAAGGAGTCAGATTATGTATA

Regulated gene orthologs, most conserved first:
- SO3420 (cytochrome c, class II): 7 of 7 genomes (Shewmr4_1134, Shewmr7_1205, Shewana3_1135, SO3420, Sputcn32_2738, Sbal_1223, Sputw3181_1274)
- COG3272 (COG1683: Uncharacterized conserved protein / COG3272: Hypothetical protein YbgA): 7 of 7 genomes (Shewmr4_1163, Shewmr7_1234, Shewana3_1164, SO3386, Sputcn32_2716, Sbal_3056, Sputw3181_1296)
- phrR (Transcriptional regulator, MerR family, associated with photolyase): 7 of 7 genomes (Shewmr4_1164, Shewmr7_1235, Shewana3_1165, SO3385, Sputcn32_2715, Sbal_3055, Sputw3181_1297)
- phr (Deoxyribodipyrimidine photolyase (EC 4.1.99.3)): 7 of 7 genomes (Shewmr4_1165, Shewmr7_1236, Shewana3_1166, SO3384, Sputcn32_2714, Sbal_3054, Sputw3181_1298)
- PF10184 (Protein of unknown function DUF2358): 7 of 7 genomes (Shewmr4_1166, Shewmr7_1237, Shewana3_1167, SO3383, Sputcn32_2713, Sbal_3053, Sputw3181_1299)
- PF00106 (Oxidoreductase, short-chain dehydrogenase/reductase family (EC 1.1.1.-)): 7 of 7 genomes (Shewmr4_1167, Shewmr7_1238, Shewana3_1168, SO3382, Sputcn32_2712, Sbal_3052, Sputw3181_1300)
- PF01593 (Flavin containing amine oxidoreductase): 7 of 7 genomes (Shewmr4_1168, Shewmr7_1239, Shewana3_1169, SO3381, Sputcn32_2711, Sbal_3051, Sputw3181_1301)
- PF07103 (Protein of unknown function DUF1365): 7 of 7 genomes (Shewmr4_1169, Shewmr7_1240, Shewana3_1170, SO3380, Sputcn32_2710, Sbal_3050, Sputw3181_1302)
- PF02353 (S-adenosyl-L-methionine dependent methyltransferase, similar to cyclopropane-fatty-acyl-phospholipid synthase): 7 of 7 genomes (Shewmr4_1170, Shewmr7_1241, Shewana3_1171, SO3379, Sputcn32_2709, Sbal_3049, Sputw3181_1303)
- PF11086 (Protein of unknown function DUF2878): 7 of 7 genomes (Shewmr4_1171, Shewmr7_1242, Shewana3_1172, SO3378, Sputcn32_2708, Sbal_3048, Sputw3181_1304)
- FIG026291 (FIG026291: Hypothetical periplasmic protein): 7 of 7 genomes (Shewmr4_1172, Shewmr7_1243, Shewana3_1173, SO3377, Sputcn32_2707, Sbal_3047, Sputw3181_1305)
- FIG002577 (FIG002577: Putative lipoprotein precursor): 7 of 7 genomes (Shewmr4_1173, Shewmr7_1244, Shewana3_1174, SO3376, Sputcn32_2706, Sbal_3046, Sputw3181_1306)

Regulog: PhrR - Shewanellaceae
Biological process: Light-dependent DNA repair
Effector: Blue light; Adenosylcobalamin
Regulator family: MerR
